Hyaluronic Acid
Bos taurus, Comparative Toxicogenomics Database, MeSH D006820

Hyaluronic Acid binds to protein:
- HAPLN1 (PMID 7639523)

Effects on cell and tissue processes:
- [Cadmium affects hyaluronan metabolic process] which results in increased secretion of Hyaluronic Acid, in Aorta, Endothelial Cells (PMID 39837363)
- pyrazolanthrone inhibits the reaction [[Cadmium affects hyaluronan metabolic process] which results in increased secretion of Hyaluronic Acid], in Aorta, Endothelial Cells (PMID 39837363)
